MNXR133739: linoleate 13S-lipoxygenase

Reaction: Unknown (MNXM1104963) = trans-resveratrol (MNXM727883) + O2 (MNXM735438)
Not balanced or not checked.
Compounds:
- Unknown (MNXM1104963; sabiorkM:7)
- trans-resveratrol (MNXM727883; chebi:45713), C14H12O3, charge 0, SMILES OC1=CC=C(/C=C/C2=CC(O)=CC(O)=C2)C=C1
- O2 (MNXM735438; chebi:15379), O2, charge 0, SMILES O=O
EC numbers: 1.13.11.12 (linoleate 13S-lipoxygenase)

The same reaction in each source database:
- SABIO-RK 8168: O2 + trans-Resveratrol = Unknown
